RHEA:39883: dTDP-4-dehydro-6-deoxy-alpha-D-gulose 4-ketoreductase

Enzyme classification: EC 1.1.1.364, dTDP-4-dehydro-6-deoxy-alpha-D-gulose 4-ketoreductase
Equation: dTDP-6-deoxy-alpha-D-allose + NADP(+) = dTDP-4-dehydro-6-deoxy-alpha-D-allose + NADPH + H(+)
Left side:
- dTDP-6-deoxy-alpha-D-allose [dTDP-6-deoxy-α-D-allose(2−)]: CHEBI:74143; formula C16H24N2O15P2, charge -2; SMILES Cc1cn([C@H]2C[C@H](O)[C@@H](COP(=O)([O-])OP(=O)([O-])O[C@H]3O[C@H](C)[C@@H](O)[C@@H](O)[C@H]3O)O2)c(=O)[nH]c1=O
- NADP(+) [NADP(3−)]: CHEBI:58349; formula C21H25N7O17P3, charge -3; SMILES NC(=O)c1ccc[n+]([C@@H]2O[C@H](COP(=O)([O-])OP(=O)([O-])OC[C@H]3O[C@@H](n4cnc5c(N)ncnc54)[C@H](OP(=O)([O-])[O-])[C@@H]3O)[C@@H](O)[C@H]2O)c1
Right side:
- dTDP-4-dehydro-6-deoxy-alpha-D-allose [dTDP-4-dehydro-6-deoxy-α-D-gulose(2−)]: CHEBI:76253; formula C16H22N2O15P2, charge -2; SMILES Cc1cn([C@H]2C[C@H](O)[C@@H](COP(=O)([O-])OP(=O)([O-])O[C@H]3O[C@H](C)C(=O)[C@@H](O)[C@H]3O)O2)c(=O)[nH]c1=O
- NADPH [NADPH(4−)]: CHEBI:57783; formula C21H26N7O17P3, charge -4; SMILES NC(=O)C1=CN([C@@H]2O[C@H](COP(=O)([O-])OP(=O)([O-])OC[C@H]3O[C@@H](n4cnc5c(N)ncnc54)[C@H](OP(=O)([O-])[O-])[C@@H]3O)[C@@H](O)[C@H]2O)C=CC1
- H(+) [hydron]: CHEBI:15378; formula H, charge 1; SMILES [H+]
Reaction SMILES (left to right): CC1=CN([C@H]2C[C@H](O)[C@@H](COP(=O)([O-])OP(=O)([O-])O[C@H]3O[C@H](C)[C@@H](O)[C@@H](O)[C@H]3O)O2)C(=O)NC1=O.NC(=O)C1=CC=C[N+]([C@@H]2O[C@H](COP(=O)([O-])OP(=O)([O-])OC[C@H]3O[C@@H](N4C=NC5=C4N=CN=C5N)[C@H](OP(=O)([O-])[O-])[C@@H]3O)[C@@H](O)[C@H]2O)=C1>>CC1=CN([C@H]2C[C@H](O)[C@@H](COP(=O)([O-])OP(=O)([O-])O[C@H]3O[C@H](C)C(=O)[C@@H](O)[C@H]3O)O2)C(=O)NC1=O.NC(=O)C1=CN([C@@H]2O[C@H](COP(=O)([O-])OP(=O)([O-])OC[C@H]3O[C@@H](N4C=NC5=C4N=CN=C5N)[C@H](OP(=O)([O-])[O-])[C@@H]3O)[C@@H](O)[C@H]2O)C=CC1.[H+]
Status: approved, chemically balanced.
Cross-references: MetaCyc RXN-15048; KEGG R10573

Enzymes curated in Swiss-Prot (2 proteins, 2 organisms):
- Streptomyces bikiniensis: chmD, dTDP-4-dehydro-6-deoxy-D-allose reductase (Q5SFA6; experimental; PMID:23116432)
- Streptomyces sp: gerKI, dTDP-4-dehydro-6-deoxy-D-allose reductase (Q331Q7; experimental; PMID:17053005)

Literature: PMID:17053005, PMID:10510490, PMID:12583909, PMID:23116432
